# Cetraxate benzyl ester
KEGG compound C03256

Properties:
* Formula: C24H29NO4
* Exact mass: 395.2097
* Mol weight: 395.49

Reactions:
* Cetraxate benzyl ester + H2O <=> Cetraxate + Benzyl alcohol (R03612, EC 3.1.1.70)

Cross-references:
* PubChem: 6122
* NIKKAJI: J58.406A
